A drug

[Properties]
  Formula: C16H12ClNO3
  Exact mass: 301.0506
  Mol weight: 301.72

[Efficacy]
  Analgesic, Anti-inflammatory

[Targets]
  ALOX5

[Pathways of the targets]
  Arachidonic acid metabolism (hsa00590)

[Class]
  Anti-inflammatory
  DG01504  Nonsteroidal anti-inflammatory drug (NSAID)
  DG01908  Anti-inflammatory drug, propionic acid derivatives

Name of this drug: Benoxaprofen (USAN/INN)
KEGG drug D03080
Also called: Oraflex (TN)

[Classification]
  Anatomical Therapeutic Chemical (ATC) classification > M MUSCULO-SKELETAL SYSTEM > M01 ANTIINFLAMMATORY AND ANTIRHEUMATIC PRODUCTS > M01A ANTIINFLAMMATORY AND ANTIRHEUMATIC PRODUCTS, NON-STEROIDS > M01AE Propionic acid derivatives > M01AE06 Benoxaprofen
  Drug groups > Anti-inflammatory > DG01504  Nonsteroidal anti-inflammatory drug (NSAID) > DG01908  Anti-inflammatory drug, propionic acid derivatives
  Target-based classification of drugs > Enzymes > Oxidoreductases (EC1) > Dioxygenases > ALOX5

[Comment]
  Propionic acid derivative
  ATC code: M01AE06

[Cross-references]
  CAS: 51234-28-7
  PubChem: 17397235
  ChEBI: 76114
  LigandBox: D03080
  NIKKAJI: J11.186D
